# hydroxy-delta-5-steroid dehydrogenase, 3 beta- and steroid delta-isomerase 2
Class: enzyme
Family: Isomerases; Oxidoreductases
Genes: human HSD3B2; mouse Hsd3b1; rat Hsd3b1

Ligands:
Approved drug: trilostane (inhibitor, inhibition; pIC50 8.4; Note that the species is not specified in the referenced article.; PMID 6574022)